Pathway: S-adenosyl-L-methionine biosynthesis
Organism: Pyrobaculum neutrophilum (strain DSM 2338 / JCM 9278 / NBRC 100436 / V24Sta) (Thermoproteus neutrophilus)

Class: Amino-acid biosynthesis

Sub-pathway: S-adenosyl-L-methionine from L-methionine
Step 1 of 1: S-adenosylmethionine synthase, gene mat (Tneu_1975), UniProt B1YC36, EC 2.5.1.6
  L-methionine + ATP + H2O = S-adenosyl-L-methionine + phosphate + diphosphate [RHEA:21080]
  Cofactors: Mg(2+)
  Function: Catalyzes the formation of S-adenosylmethionine from methionine and ATP.
  Evidence for the pathway: by sequence model
